Transport Inner Membrane in Escherichia coli O139:H28 str. E24377A
Subsystem of iEcE24377_1341, a genome-scale metabolic model of Escherichia coli O139:H28 str. E24377A. It holds 8 reactions and 6 genes.

- Aminoimidazole-riboside [periplasm] ⇌ Aminoimidazole-riboside [cytosol]. Aminoimidazole riboside facilitated transport periplasm, no gene assigned.
- ATP [cytosol] + L Cystine [periplasm] + H2O [cytosol] → ADP [cytosol] + L Cystine [cytosol] + H+ [cytosol] + Phosphate [cytosol]. L cystine uptake via ABC system periplasm (EC 3.6.3.21), no gene assigned.
- L-tartrate [periplasm] ⇌ L-tartrate [cytosol]. Tartrate facilitated transport periplasm, no gene assigned.
- (S)-Propane-1,2-diol [periplasm] ⇌ (S)-Propane-1,2-diol [cytosol]. (S)-Propane-1,2-diol facilitated transport (periplasm), encoded by pduF.
- 2 H+ [periplasm] + Oxaloacetate [periplasm] → 2 H+ [cytosol] + Oxaloacetate [cytosol]. Oxaloacetate transport via proton symport 2 H  periplasm, encoded by dctA.
- 4-Hydroxyphenylacetate [periplasm] + H+ [periplasm] → 4-Hydroxyphenylacetate [cytosol] + H+ [cytosol]. 4 hydroxyphenylacetate transport in via proton symport periplasm, encoded by EcE24377A_4501.
- Cellobiose [periplasm] + Phosphoenolpyruvate [cytosol] → Cellobiose 6 phosphate [cytosol] + Pyruvate [cytosol]. Cellobiose transport via PEPPyr  periplasm, encoded by EcE24377A_1737 and EcE24377A_1738 and EcE24377A_1739.
- Phosphoenolpyruvate [cytosol] + Salicin [periplasm] → Pyruvate [cytosol] + Salicin 6-phosphate [cytosol]. Salicin transport via PEPPyr  periplasm, encoded by EcE24377A_1737 and EcE24377A_1738 and EcE24377A_1739.

Genes: pduF, dctA, EcE24377A_4501, EcE24377A_1737, EcE24377A_1738, EcE24377A_1739